# MXD3 (MAX dimerization protein 3)

Organism: Homo sapiens
Source: CollecTRI2
Regulator class: DNA-binding transcription factor
Content: signed links from curated resources and from text mining of abstracts (ExTRI2); counts in brackets are statements of an increase or a decrease

Activated targets (3):
- ID2 (inhibitor of DNA binding 2): ExTRI2 (2 up, 0 down); PMID 20375148
- MYCN (MYCN proto-oncogene, bHLH transcription factor): ExTRI2 (2 up, 0 down); PMID 17893326, 18235219, 22808009
- PVT1 (Pvt1 oncogene): ExTRI2; PMID 36524545

Targets with no sign in the literature, given a positive sign by the database's default rules (4):
- MYC (MYC proto-oncogene, bHLH transcription factor): ExTRI2; PMID 33718080
- BPI (bactericidal permeability increasing protein): ExTRI2; PMID 7726217
- MXD1 (MAX dimerization protein 1): ExTRI2; PMID 33718080
- ODC1 (ornithine decarboxylase 1): ExTRI2; PMID 24079733
